EC 1.2.7.12: formylmethanofuran dehydrogenase

Class: Oxidoreductases (EC 1.-.-.-) > Acting on the aldehyde or oxo group of donors (EC 1.2.-.-) > With an iron-sulfur protein as acceptor (EC 1.2.7.-)
Reaction catalysed:
- N-formylmethanofuran + 2 oxidized [2Fe-2S]-[ferredoxin] + H2O = methanofuran + 2 reduced [2Fe-2S]-[ferredoxin] + CO2 + H(+)
Rhea reactions: N-formylmethanofuran + 2 oxidized [2Fe-2S]-[ferredoxin] + H2O = methanofuran + 2 reduced [2Fe-2S]-[ferredoxin] + CO2 + H(+) (RHEA:19841)
Comments:
- The enzyme catalyzes a reversible reaction in methanogenic archaea, and is involved in methanogenesis from CO2 as well as the oxidation of coenzyme M to CO2.
- The reaction is endergonic, and is driven by coupling with the soluble CoB-CoM heterodisulfide reductase via electron bifurcation.
- Formerly EC 1.2.99.5.
Cofactors recorded on its proteins: W-bis(molybdopterin guanine dinucleotide) (2), [4Fe-4S] cluster (1)
Pathways recorded on its proteins:
- One-carbon metabolism; methanogenesis from CO(2); 5,10-methenyl-5,6,7,8-tetrahydromethanopterin from CO(2) (13)

Swiss-Prot proteins (13 in 8 organisms):
- Methanocaldococcus jannaschii (strain ATCC 43067 / DSM 2661 / JAL-1 / JCM 10045 / NBRC 100440) (Methanococcus jannaschii): fwdB (P61154), fwdC (Q58571)
- Methanococcus maripaludis (Methanococcus deltae): fwdC (P0CW42)
- Methanococcus maripaludis (strain DSM 14266 / JCM 13030 / NBRC 101832 / S2 / LL): fwdB (Q6LWL8), fwdC (P0CW43)
- Methanopyrus kandleri (strain AV19 / DSM 6324 / JCM 9639 / NBRC 100938): fwdG (Q49611)
- Methanosarcina barkeri (strain Fusaro / DSM 804): fmdC (Q48943)
- Methanothermobacter marburgensis (strain ATCC BAA-927 / DSM 2133 / JCM 14651 / NBRC 100331 / OCM 82 / Marburg) (Methanobacterium thermoautotrophicum): fmdC (P61937), fwdC (Q59579)
- Methanothermobacter thermautotrophicus (strain ATCC 29096 / DSM 1053 / JCM 10044 / NBRC 100330 / Delta H) (Methanobacterium thermoautotrophicum): fmdC (O27002), fwdC (O27600)
- Methanothermobacter wolfeii (Methanobacterium wolfei): fmdC (P61938), fwdC (O74031)
